Phospholipid metabolism in Geotalea daltonii (strain DSM 22248 / JCM 15807 / FRC-32) (Geobacter daltonii)

Class: Lipid metabolism

Member: Phosphate acyltransferase, gene plsX (Geob_2611), UniProt B9M0V8, EC 2.3.1.274
  a fatty acyl-[ACP] + phosphate = an acyl phosphate + holo-[ACP] [RHEA:42292]
  Location: Cytoplasm
  Evidence for the pathway: by sequence model
Member: Glycerol-3-phosphate acyltransferase, gene plsY (Geob_0816), UniProt B9M1A8, EC 2.3.1.275
  an acyl phosphate + sn-glycerol 3-phosphate = a 1-acyl-sn-glycero-3-phosphate + phosphate [RHEA:34075]
  Location: Cell inner membrane; Multi-pass membrane protein
  Function: Catalyzes the transfer of an acyl group from acyl-phosphate (acyl-PO(4)) to glycerol-3-phosphate (G3P) to form lysophosphatidic acid (LPA). This enzyme utilizes acyl-phosphate as fatty acyl donor, but not acyl-CoA or acyl-ACP.
  Evidence for the pathway: by sequence model
